Molecular mechanism of PGRN in DOP
Molecular mechanisms and targeted therapy of progranulin in metabolic diseases. Xiaxia Wang, et al. Front Endocrinol (Lausanne). 2025;16(NA). PMC12021630, F8

Molecular mechanism of PGRN in DOP. (A) Compared with non-diabetic WT mice, the fracture healing of diabetic WT mice, non-diabetic ko-PGRN mice and diabetic ko-PGRN mice was weakened, and TNF-α, IL-1β, NOS2 and COX-2 were significantly increased, especially in diabetic ko-PGRN mice. After r-PGRN treatment, the levels of IL-1β, NOS2, COX-2 and NOS2 were significantly decreased, while Col II and ACN were significantly increased. In normal BMCs, TNF-α induced phosphorylation of P38, JNK and NF-κB, which was inhibited by r-PGRN. In addition, compared with normal BMCs, pro-inflammatory signalling pathway and P65 were over activated in diabetic BMCs, and this activation was further enhanced in the presence of TNF-α, while r-PGRN inhibited TNF-α induced signal transduction in normal and diabetic cells. In normal and diabetic BMCs, PGRN effectively inhibited the activation of NF-κB signal, and the expression of NOS2 increased in the presence of TNF-α, while the up regulation decreased after r-PGRN. In diabetic BMCs, PGRN effectively inhibited the transcription levels of IL-1β, COX-2 and NOS2 induced by TNF-α. In addition, in TNFR1 deficient BMCs, PGRN significantly induced Col II and ACAN transcription levels, while in TNFR2 deficient BMCs, these effects mediated by PGRN were almost eliminated, and Akt, ERK1/2 and mTOR signals were activated by PGRN during PGRN stimulated cartilage formation. (B) In the process of fracture healing in T2DM and T2DM, PGRN was significantly increased and BV/TV was significantly decreased. After local administration of r-PGRN, BV/TV ratio was increased, COL2A1, ACAN, Col II and Aggrecan were significantly increased, and bone formation was improved. When TNF-α was present, the expressions of IL-1β, COX-2 and NOS2 were significantly increased, P65 was transferred from cytoplasm to nucleus, and JNK and P38 were activated. PGRN inhibited this reaction mediated by TNF-α, significantly increased the levels of COL2A1 and ACAN in T2DM mice, and activated Akt and ERK1/2 signalling pathways. When ko-TNFR1 was blocked, the anabolic effect of PGRN was abolished, and the effect of PGRN on the activation of Akt and ERK1/2 disappeared

Possible Homo sapiens genes, matched automatically to the figure's text: MICE, NOS2, MTOR, COL2A1, ACAN, IL1B
